Pathway figure: Mass Spectrometry as a First-Line Diagnostic Aid for Congenital Disorders of Glycosylation
Paper: Mass Spectrometry as a First-Line Diagnostic Aid for Congenital Disorders of Glycosylation. Yoshinao Wada, et al. Mass Spectrom (Tokyo). 2025;14(1). PMC11896785, F2
Possible Homo sapiens genes, matched automatically to the figure's text: PGM1, ALG14, ALG13, ALG5, MPI, NUS1, DHDDS, DOLK, PMM2, GMPPA, GMPPB, DPM1, DPM2, DPM3, MAN1B1, SLC35A3, RFT1, ALG3, ALG6, PRKCSH, GANAB, ALG10, DDOST, STT3A, STT3B, MAGT1, TUSC3, OSTC, SSR4, SSR3, COG1, COG4, COG7, COG8, COG5, COG3, COG2, COG6, TRAPPC11, MGAT2, FUT8, SLC35C1, FCSK, GFUS, B4GALT1, ST3GAL3, SLC39A8, TMEM165, VMA12, ATP6AP1, ATP6AP2, ATP6V0A2, VMA22, VMA21, SLC35A1

Caption: Fig. 2 Biosynthetic pathway of N-glycans in the ER and Golgi apparatus. The CDG in which patients have been identified to date is listed in the box. This figure is a modified version of Fig. 2 from Chapter 45 of Essentials of Glycobiology, 4th Edition (https://www.ncbi.nlm.nih.gov/books/NBK579928/). CDG, congenital disorders of glycosylation; ER, endoplasmic reticulum
